DEFB4A: innate immunity interactions
Curated in InnateDB. Organism: Homo sapiens.

CCR2 interacts with DEFB4A (physical association). fluorescence-activated cell sorting, epithelial cell, embryonic kidney cell line, PMID 20483750
Cleavage reaction involving DEFB4A and MMP7 (cleavage reaction; MMP7 as enzyme, DEFB4A as enzyme target). protease assay, PMID 19181662
DEFB4A interacts with CCR6 (physical association). competition binding, epithelial cell, embryonic kidney cell line, PMID 10521347
DEFB4A interacts with HMGN2 (transcriptional regulation). chromatin immunoprecipitation assay, epithelial cell of lung, lung adenocarcinoma cell line, PMID 21518253
DEFB4A interacts with RELA (physical association). chromatin immunoprecipitation assay, epithelial cell of lung, lung adenocarcinoma cell line, PMID 21518253